A scenario is the conversion of a defined substrate into a defined product. Each reaction list is pooled over the scenarios named above it and their alternative paths, so a single conversion may use only some of its reactions.

Scenario: Trehalose to Glucose
  H2O + TRHL => 2 D-Glucose (EC 3.2.1.28)
  H2O + Trehalose 6-phosphate <=> D-Glucose + D-glucose-6-phosphate (EC 3.2.1.122, 3.2.1.93)
  Phosphate + Trehalose 6-phosphate <=> D-glucose-6-phosphate + beta-D-Glucose 1-phosphate (EC 2.4.1.216)
  beta-D-Glucose 1-phosphate <=> beta-D-Glucose 6-phosphate (EC 5.4.2.6)
  H2O + maltose-6-phosphate => D-Glucose + D-glucose-6-phosphate (EC 3.2.1.122)

Scenarios: Trehalose to Glucose and Glucose6P; Trehalose6P to Glucose and Glucose6P (path 1); Trehalose6P to Glucose6P
  H2O + TRHL => 2 D-Glucose (EC 3.2.1.28)
  H2O + Trehalose 6-phosphate <=> D-Glucose + D-glucose-6-phosphate (EC 3.2.1.122, 3.2.1.93)
  Phosphate + TRHL <=> D-Glucose + beta-D-Glucose 1-phosphate (EC 2.4.1.64)
  beta-D-Glucose 1-phosphate <=> beta-D-Glucose 6-phosphate (EC 5.4.2.6)
  H2O + maltose-6-phosphate => D-Glucose + D-glucose-6-phosphate (EC 3.2.1.122)
  Phosphate + Trehalose 6-phosphate <=> D-glucose-6-phosphate + beta-D-Glucose 1-phosphate (EC 2.4.1.216)

Scenario: Trehalose6P to Glucose and Glucose6P (path 2)
  Phosphate + Trehalose 6-phosphate <=> D-glucose-6-phosphate + beta-D-Glucose 1-phosphate (EC 2.4.1.216)

These steps belong to the SEED subsystem Trehalose Uptake and Utilization.